Organism: Danio rerio (Zebrafish) (Brachydanio rerio)

Sub-pathway: XMP from IMP
Step 1 of 1: Inosine-5'-monophosphate dehydrogenase 1a, gene impdh1a, UniProt Q6GMG5, EC 1.1.1.205
  IMP + NAD(+) + H2O = XMP + NADH + H(+) [RHEA:11708]
  Cofactors: K(+)
  Regulation: Mycophenolic acid (MPA) is a non-competitive inhibitor that prevents formation of the closed enzyme conformation by binding to the same site as the amobile flap. In contrast, mizoribine monophosphate (MZP) is a competitive inhibitor that induces the closed conformation. MPA is a potent inhibitor of mammalian IMPDHs but a poor inhibitor of the bacterial enzymes. MZP is a more potent inhibitor of bacterial IMPDH.
  Location: Cytoplasm. Nucleus
  Evidence for the pathway: by sequence model
Step 1 of 1: Inosine-5'-monophosphate dehydrogenase 1b, gene impdh1b, UniProt Q5RGV1, EC 1.1.1.205
  IMP + NAD(+) + H2O = XMP + NADH + H(+) [RHEA:11708]
  Cofactors: K(+)
  Regulation: Mycophenolic acid (MPA) is a non-competitive inhibitor that prevents formation of the closed enzyme conformation by binding to the same site as the amobile flap. In contrast, mizoribine monophosphate (MZP) is a competitive inhibitor that induces the closed conformation. MPA is a potent inhibitor of mammalian IMPDHs but a poor inhibitor of the bacterial enzymes. MZP is a more potent inhibitor of bacterial IMPDH.
  Location: Cytoplasm. Nucleus
  Function: Catalyzes the conversion of inosine 5'-phosphate (IMP) to xanthosine 5'-phosphate (XMP), the first committed and rate-limiting step in the de novo synthesis of guanine nucleotides, and therefore plays an important role in the regulation of cell growth.
  Evidence for the pathway: by sequence model
Step 1 of 1: Inosine-5'-monophosphate dehydrogenase 2, gene impdh2, UniProt B0UXP9, EC 1.1.1.205
  IMP + NAD(+) + H2O = XMP + NADH + H(+) [RHEA:11708]
  Cofactors: K(+)
  Regulation: Mycophenolic acid (MPA) is a non-competitive inhibitor that prevents formation of the closed enzyme conformation by binding to the same site as the amobile flap. In contrast, mizoribine monophosphate (MZP) is a competitive inhibitor that induces the closed conformation. MPA is a potent inhibitor of mammalian IMPDHs but a poor inhibitor of the bacterial enzymes. MZP is a more potent inhibitor of bacterial IMPDH.
  Location: Cytoplasm. Nucleus. Cytoplasm, cytosol
  Function: Catalyzes the conversion of inosine 5'-phosphate (IMP) to xanthosine 5'-phosphate (XMP), the first committed and rate-limiting step in the de novo synthesis of guanine nucleotides, and therefore plays an important role in the regulation of cell growth.
  Evidence for the pathway: by similarity

Pathway: XMP biosynthesis via de novo pathway (purine metabolism) in Danio rerio (Zebrafish) (Brachydanio rerio).
